Pathway figure: Schematic summary of IL-6 induced effects on the JAK-STAT pathway and its main regulator, SOCS
Paper: Interleukin-6 Induces Myogenic Differentiation via JAK2-STAT3 Signaling in Mouse C2C12 Myoblast Cell Line and Primary Human Myoblasts. Paul J. Steyn, et al. Int J Mol Sci. 2019 Nov;20(21):5273. PMC6862063, F12
Candidate Homo sapiens genes, from OCR of the figure and alias matching: IL6, JAK1, JAK2, SOCS1, SOCS3, STAT3, IL6R

Caption: Schematic summary of IL-6 induced effects on the JAK-STAT pathway and its main regulator, SOCS. Low IL-6 concentration depicted on the left side and high IL-6 concentration on the right. Green arrows indicate findings of this study.
